1,4-bis(2-(3,5-dichloropyridyloxy))benzene (part 1 of 4)
Mus musculus, Comparative Toxicogenomics Database, MeSH C028474

1,4-bis(2-(3,5-dichloropyridyloxy))benzene results in increased expression of mRNA:
- A1bg, A1cf, Abcb4, Abce1, Abhd2, Abhd5, Acer3, Acmsd, Acsm2, Adamts1, Adamtsl1, Adarb2, Adgre1, Ago3, Akap12, Akirin1, Akr1c14, Alad, Alg10, Alg2, Alkbh1, Ammecr1l, Ankrd33b, Ankrd39, Anln, Aox1, Ap5m1, Apoa4, Apol10a, Apol10b, Arhgap11a, Arhgap5, Arhgef39, Arl5b, Aspm, Atg16l2, Atg7, Atp10d, Atrn, Aunip, Aurka, Aurkb, Bhlhe40, Bik, Bmp10, Bmp5, Bpnt2, Btbd1, Bub1, Bub1b, C1galt1, Calcrl, Calr3, Ca3, Cbl, Ccnb1, Ccne2, Cd55, Cdc25c, Cdc6, Cdca8, Cdh5, Cenpf, Cenpi, Cep55, Cep85l, Ces1c, Cfap53, Chd1l, Chic1, Chid1, Chka, Chrna4, Ckap2, Ckap2l, Ckap5, Clspn, Cnmd, Cobl, Col12a1, Col14a1, Col4a3, Coq10b, Cox15, Creg1, Crim1, Crp, Cxadr, Cyb5a, Cyp2c53-ps, Cyp2d12, Cyp2d9, Cyp2g1, Cyp2r1, Cyp3a59, Dancr, Dbf4, Ddit4, Ddost, Ddt, Ddx21, Depdc1a, Desi2, Dkk3, Dlgap5, Dnajb9, Dnajc3, Dph2, Dusp3, Echdc1, Edem3, Elovl2, Emilin2, Epm2aip1, Ercc6l, Ern1, Espl1, Etnk2, F2r, F8, Fabp1, Fabp2, Fads1, Fads6, Fam114a1, Fam47e, Sack1d, Farp1, Fez2, Fgd4, Fgd6, Fignl1, Fosl2, Foxa1, Fzd4, Fzd5, Gas1, Gas2, Gclc, Gfpt1, Gfra1, Gjb4, Glo1, Gm2a, Gnl3, Gpcpd1, Ackr5, Gprin3, Grtp1, Gsta3 (PMID 28903501)
- H2ax, H2bc21, H2-Eb1, H2-K2, H2-Q5, Hao2, Hells, Hgf, Hint3, Hmmr, Hnrnpab, Hrk, Hsd17b2, Hsp90aa1, Hsp90ab1, Hspa13, Hspa8, Hsph1, Hycc2, Hyou1, Idh1, Il15ra, Inhba, Ipo7, Iqgap3, Irs1, Itga1, Itgb1, Jpt2, Kcna2, Kif11, Kif14, Kif15, Kif18b, Kifc1, Kifc5b, Kitl, Klf12, Klf3, Klhl28, Klhl33, Knl1, Knstrn, Kpna2, Krt4, Krt79, Lactb2, Lamc2, Lamtor1, Larp1b, Ldlrad4, Lifr, Lman1, Lmbrd2, Lnpep, Lpl, Lrrc58, Lysmd3, Macroh2a2, Mal2, Man1a, Manf, Map3k13, Mastl, Mbd1, Mctp2, Me1, Mib1, Mical2, Mir17hg, Mis18bp1, Mmrn2, Mms22l, Mob1a, Mob1b, Msh6, Mug3-ps, Mup1, Mup12, Mup13, Mup16, Mup17, Mup18, Mup19, Mup2, Mup21, Mup7, Mup9, Mybl1, Nbeal1, Ncam2, Ncaph, Ndc80, Ndufaf4, Neil3, Neurl1b, Nfe2l3, Nhlrc2, Nid1, Nolc1, Nop58, Nqo2, Nr6a1, Nrep, Nrg1, Nrip1, Nsd3, Nudt12, Nuf2, Nup205, Odc1, P4hb, Padi4, Paqr9, Pard3b, Parpbp, Pbk, Pcdh12, Pcdhgc3, Pcid2, Pde4b, Pdia4, Pdilt, Pdzd2, Pfkfb3, Pgk1, Pgrmc1, Pif1, Pik3ap1, Pik3c2g, Plk1, Plk4, Ppp1r10, Ppp1r3b, Ppp1r3c, Prc1, Prdx1, Prelid3b, Prkar2a, Prkg2, Prok1, Prr11, Psma1, Psmd11, Psmd12, Psrc1, Ptges, Ptp4a1, Pygl, Racgap1 (PMID 28903501)
- Rad51ap1, Rad51c, Rad54l, Rdh11, Recql, Reps2, Rhbdd2, Rhobtb3, Rnf144b, Rnf24, Rnps1, Rph3a, Rpn1, Rrm2, S100a10, Sc5d, Scai, Scn8a, Sec61a1, Serp1, Serpina1a, Serpina1b, Serpina1d, Serpina1e, Serpind1, Sgo2a, Sidt1, Sipa1l2, Ska2, Slc10a1, Slc10a2, Slc10a5, Slc15a2, Slc15a4, Slc17a8, Slc35g1, Snhg1, Snhg10, Snhg5, Snora28, Snord87, Soat2, Socs4, Sorcs3, Sparc, Spcs2, Spcs3, Spdl1, Spice1, Sppl2a, Spryd7, Sqstm1, Ssr1, Ssr3, St3gal1, Stard4, Stil, Ston1, Strn, Surf4, Susd6, Synpo, Sytl5, Taf1d, Tcp11l1, Tgm2, Tgtp2, Tha1, Ticrr, Tie1, Tlr2, Tmed2, Tmed7, Tmem167, Tmem245, Tmem263, Tmem33, Tnks, Tomt, Tor1b, Tpx2, Tram1, Trim14, Trim59, Troap, Ttk, Ttll8, Txndc5, Ube2c, Ugt2a1, Ugt2b37, Uhrf1, Upp2, Utp14b, Wfdc16, Wnt5a, Xkr9, Yae1d1, Yipf6, Yod1, Zbed6, Zc3h12c, Zfand1, Zfp280b, Zfp369, Zfp398, Zfp687, Zfp750, Zfp9, Zfp931, Zfp971, Zgpat, Zhx3, Zkscan7, Zkscan8, Znrf2 (PMID 28903501)
- Abtb2, Ache, Adam11, Adamts15, Adh7, Adrb1, Adss1, Agl, Agtpbp1, Ahr, Akr1b1, Akr1d1, Alox12b, Ankrd2, Antxr2, Aph1b, Arhgef7, Arid5b, Arpp19, Asf1b, Atad2, Atg4d, Atp2b2, Atr, Aurkc, B3gnt3, Baiap2, Bhlha15, Brca1, Brip1, Cacnb3, Ca8, Ca9, Caskin2, Cbr3, Ccdc66, Ccn4, Ccna2, Ccne1, Cdc20, Cdc45, Cdca2, Cdca3, Cdk1, Cdk18, Cdk5r2, Cdkl1, Cdkn3, Cds2, Cdt1, Cenpa, Cenpe, Cenph, Cenpk, Cenpn, Cenpp, Cenpq, Cenpt, CES2, Cftr, Cgref1, Chaf1a, Chaf1b, Cks1b, Clcf1, Cntln, Colgalt2, Copg1, Cops2, Cphx1, Crybb3, Crym, Csrp3, Cyp2a22, Cyp2a5, Cyp2c37, Cyp2c39, Cyp2c65, Cyp2c66, Cyp39a1, Cyp3a16, Cyp51, Cyp7a1, Cyth2, Dcdc2a, Defb34, Dntt, Dock8, Dpf3, Dscc1, Dtl, Dtx1, Dtx4, E2f1, E2f7, Eaf1, Ect2, Elavl3, Elovl1, Eme1, Enoph1, Epdr1, Ercc3, Esco2, Exo1, Faf1, Fam110c, Fam171a1, Fam53b, Fam72a, Fanca, Fancb, Fanci, Fdft1, Fdps, Fdx1, Fkbp11, Fmo5, Fxyd6, Gas2l3, Gen1, Gins2, Gins3, Gmnn, Gnat2, Gnb5, Gosr2, Gpx7, Gramd1b, Gsap, Gsta2, H1f5, H2ac10, H2ac4, Haspin, Hcn4, Hif1an, Hirip3, Hmgb2, Hmgcr, Hmgcs1, Hsd17b7, Hunk, Idi1, Ifi27l2b, Ikbke, Incenp, Irag1, Jazf1, Jrk (PMID 22698814)
- Kif20a, Kif20b, Kif22, Kif2c, Kif3b, Kif4, Kntc1, Lcn2, Leap2, Lect2, Lepr, Lhx1, Lhx4, Lig1, Lmnb1, Lpgat1, Lratd1, Lrrc46, Lysmd2, Macroh2a3, Mad2l1, Mageh1, Mast2, Mat2a, Mcm3, Mcm4, Mcm6, Mcm7, Mcm8, Meig1, Mesp2, Mfge8, Mfsd11, Mki67, Mlec, Mmp25, Mpv17l, Msmo1, Mthfd2, Mtrr, Mtus2, Mvk, Mxd3, Myc, Mycbp, Mylk, Myo15b, Myom3, Nadk, Ncald, Ncapd2, Ncapg, Ncapg2, Nelfe, Nherf1, Nkd2, Nmral1, Nmt2, Nusap1, Oip5, Or4k15c, P2rx4, P3h1, Pcna, Pde3b, Pdgfa, Pdik1l, Pdxdc1, Pdzk1, Pgap2, Pgm1, Pgm3, Pigh, Pkmyt1, Plekhh1, Pnliprp1, Poc1a, Podn, Pola1, Pole, Ppp1r42, Ppp3cc, Prelid2, Prg4, Prim1, Prss8, Prune1, Psd4, Psmc3ip, Pspc1, Ptch2, Pth2, Ptprn, Pusl1, Pwwp4b, Pxylp1, Pygm, Rabgap1, Rad18, Rad51, Rad54b, Rarres1, Rbbp8, Rbm15b, Reep1, Rell2, Rgs3, Rpa2, Rpl3, Rrm1, Samd1, Sar1b, Sbk1, Serpina6, Sfxn4, Sgo1, Sh3bp2, Shcbp1, Shroom1, Slc16a10, Slc16a12, Slc23a1, Slc28a3, Slc37a1, Slc49a3, Slc8a1, Smc2, Smpd3, Spag5, Spata20, Spc25, Sqle, Srprb, Srxn1, Ssr2, St6gal2, St8sia1, Sult1c2, Synj2, Syt1, Syt12, Tbata, Tbcel, Tbl1xr1, Tcea2, Tcf19, Tex9, Tfcp2l1, Tff1, Tgfbr2 (PMID 22698814)
- Timeless, Tlr5, Tmed3, Tmem53, Tmprss2, Tmtc4, Tnfrsf19, Tonsl, Top2a, Tpm1, Traip, Trib3, Trip13, Tuba3a, Tuba-rs1, Tubb2a, Tubb4b, Tubb6, Uba5, Ube2s, Ubtd2, Ugdh, Upk1a, Ust, Vash1, Wdhd1, Xirp1, Ybx3, Ypel1, Zfp324, Zfp518b, Zfp870, Zwilch (PMID 22698814)
- Acot1, Adprs, Akr1b7, Angptl4, Arhgef3, Asic5, Atl2, Atp9a, B4galnt2, Bag6, Bcl3, Calr, Camk2b, Ccdc12, Ccdc124, Ccdc86, Ccl21b, Cdc34, Cdkn1a, Cebpb, Cfd, Chordc1, Ckmt1, Coq7, Crat, Csad, Ctps1, Cyp26a1, Cyp2b23, Cyp4a14, Cyp4a31, Dact2, Dctn1, Decr2, Dennd2b, Dio1, Dmbt1, Dusp1, E2f2, Elovl3, Emp1, Exosc8, Fam107b, Fam25a, Fen1, Fgf21, Fndc5, Fus, G0s2, G6pc1, Gadd45a, Gadd45g, Ginm1, Gna14, H2ac18, Hexa, Hspa1a, Hspb1, Igfbp2, Insc, Itpr1, Jun, Katna1, Kdelr2, Klf5, Klhl25, Lacc1, Lrfn3, Ly6d, Mad1l1, Mbd3, Mcm2, Mcm5, Mfsd2a, Mical1, Nedd9, Nme6, Nmrk1, Noct, Nop56, Nrbf2, Nrg4, Nudt19, Pck1, Pdk4, Pdp2, Pex11a, Pglyrp1, Picalm, Pik3cb, Pim3, Pla2g12a, Plin2, Plin4, Plin5, Plk3, Pptc7, Ptms, Pxmp4, Qsox1, Rapgef4, Rarb, Rbbp7, Rbp1, Rrp12, S100a8, Sdc4, Serpina12, Setd4, Sgk1, Sgpl1, Slc13a2, Slc23a2, Slc25a25, Slc25a30, Slc25a33, Slc25a37, Slc25a47, Slc34a2, Slc38a2, Slc45a3, Slc6a9, Spata2l, Spon2, Srm, St3gal5, Stbd1, Syngr2, Timm8a1, Tlcd4, Tm7sf2, Tmem39a, Tnfaip2, Tnfrsf12a, Trmt61a, Trp53inp1, Ttc39b, Upf3a, Usp5, Vps37b, Wfdc2, Noazfp, Zfp768 (PMID 21354444)
- A2m, AF357426, Cbr1, Ccl9, Ces1e, Ces1g, Cyp17a1, Cyp2b13, Cyp2j5, Cyp4f15, Cyp8b1, Dhrs9, DQ267102, Glyat, Inmt, Kcnk1, Klk1b4, Mir493, Mup-ps16, Orm1, Orm3, Prom1, Serpinb1a, Slc22a1, Slc22a7, Slc26a1, Slc3a1, Slfn9, Sulf2, Sult2a5, Tmeff2, Tmem86b, Ugt2b1, Ugt2b5, Zim1 (PMID 27413110)
- Alas1, Ccdc25, Ces1d, Cnep1r1, Cyp2c50, Cyp2c54, Epha5, Fabp3, Fam149b, Kif24, Mef2a, Mrpl30, Nr2c1, Pias2, Pirt, Pof1b, Prnp, Skil, Slc29a1, Slc35b1, Ubr1, Zfp263 (PMID 25270620)
- Ces2a, Ces3a, Cyp3a13, Cyp3a25, Cyp3a44, Dusp6, Entpd5, Ephx1, Gadd45b, Gdf15, Gstt3, Hspa1b, Insig2, Ndrg1, Ormdl3, Pctp, Pla2g6, Por, Tsku (PMID 19850644)
- Mir182, Mir1943, Mir1955, Mir1968, Mir295, Mir342, Mir505, Mir6539, Mir802 (PMID 27080131)
- Gstm4, Nqo1, Papss2, Sult1e1, Sult2a2, Sult3a1, Sult5a1, Ugt2b35 (PMID 22496397)
- Cd36, Col1a1, Fzd10, Gpnmb, Mmp12, Pklr, Pparg (PMID 38710495)
- Elovl6, Fasn, Gpam, Mlxipl, Pnpla3, Pnpla5, Thrsp (PMID 27180240)
- Abcc10, Abcc2, Abcc3, Abcc4, Abcc6 (PMID 15833929)
- Gsta4, Gstm1, Gstm2, Gstm3, Gstt1 (PMID 18723825)
- Sult1a1, Sult1d1, Sult2a1, Ugt1a1 (PMID 15004031)
- Ccnb2, Nek2, Ran (PMID 23626729)
- Cyp2a4, Cyp2c29, Cyp2c40 (PMID 19041682)
- Hoxb7, Hoxc5, Hoxd10 (PMID 32534105)
- Ugt1a9, Ugt2b34, Ugt2b36 (PMID 19144771)
- Aldh1a1, Aldh1a7 (PMID 17998271)
- Ankrd1, Ccn1 (PMID 29893953)
- Ccnd1, Nr1i3 (PMID 12807759)
- Cyp2f2, Rxra (PMID 23578392)
- Cyp3a11, Slco1a4 (PMID 15986414)
- Gsta1, Gstp1 (PMID 18692084)
- Bcar1 (PMID 30102401)
- Bcl2 (PMID 31170421)
- Birc5 (PMID 21391223)
- Ces2c (PMID 22429928)
- Cyp1a1 (PMID 20637255)
- Cyp1a2 (PMID 16109766)
- Cyp2b10 (PMID 11075820)
- Cyp2c55 (PMID 20371638)
- Dhcr24 (PMID 22101211)
- Foxm1 (PMID 21705713)
- Mdm2 (PMID 23684557)

1,4-bis(2-(3,5-dichloropyridyloxy))benzene results in decreased expression of mRNA:
- Aass, Abcg5, Abhd14b, Acaa1a, Acat1, Acbd4, Acot3, Acss2, Acy1, Adamtsl2, Coq8a, Adcy6, Adora1, Adrb3, Agpat2, Agt, Aifm2, Aifm3, Akap1, Akr1b8, Alpk1, Alpl, Ang, Ap5z1, Apol7a, Arhgap8, Arhgef37, Arhgef40, Arid5a, Arrdc2, Asgr2, Ass1, Atoh8, Avpr1a, Awat2, B4galnt1, B4galt5, Bad, Bche, Bcl3, Bcl7c, Bhmt2, Bmp1, Btnl9, C8a, C9, Cables1, Cadm4, Calcoco1, Camk2b, Card10, Cbs, Ccdc57, Cd1d1, Cdc42bpg, Cdip1, Cebpa, Cgn, Chkb, Chrd, Clcn2, Cldn1, Clpx, Cmtm8, Cnnm1, Cnnm3, Cnppd1, Col17a1, Col18a1, Col20a1, Col27a1, Col4a5, Cpne8, Crat, Crot, Cth, Ctsf, Cux2, Cxcl14, Cxxc5, Cyp21a1, Cyp2a22, Cyp2a4, Cyp2c23, Cyp2c39, Cyp2c40, Cyp2c69, Cyp2j6, Cyp2u1, Cyp3a16, Cyp46a1, Cyp4f14, Cyp4f16, Cyp4f41-ps, Cyp8b1, Dcdc2a, Dedd2, Dexi, Dgka, Dio3os, Dmgdh, Dnaaf10, Dnai1, Dnajc12, Dnmt3b, Dpp9, Echdc3, Efna1, Ell, Elovl5, Eml3, Enho, Faah, Fabp5, Fam222a, Fbf1, Fbp1, Fbxo31, Fgf21, Fgfr4, Fgg, Fgl1, Fhip1a, Flot2, Fmo3, Foxq1, Fpgs, Fut1, Fxyd1, Gadd45g, Gale, Gas6, Gbp10, Gbp11, Gcnt2, Gigyf1, Gin1, Gls2, Gnat1, Gnmt, Gpr12, Gpx6, Grik5, Grn, Grpel2, Gsto1, Herc6, Hgfac, Hip1r, Hnf4aos (PMID 28903501)
- Hook2, Hsd17b13, Hsd3b2, Igfbp1, Ihh, Il17rb, Il1r1, Il22ra1, Il36g, Il6ra, Ip6k2, Irf9, Isyna1, Itga7, Itih3, Izumo4, Jade2, Kdm6b, Kif5a, Kifc2, Klc4, Klhdc7a, Kng1, Lama3, Lgals4, Lgi4, Lgr5, Litaf, Llgl2, Lmbr1l, Lmntd2, Lrg1, Lrp1, Lrrc56, Lrrfip1, Ltbp2, Macrod1, Manba, Marchf1, Mas1, Mat1a, Mcu, Miip, Mreg, Mt1, Mug1, Mug2, Mx2, Myh7b, Naa80, Nfil3, Nhej1, Niban2, Nit2, Nlrc5, Nnmt, Notum, Npc1, Npff, Npr2, Nrbp2, Nuggc, Oaf, Oat, Pbld1, Pbx4, Pcbp4, Pcx, Pcyox1l, Pdxp, Pias3, Pithd1, Plekhg3, Plekhg5, Plin3, Plin5, Pltp, Plxnb1, Pnrc1, Ppp2r1b, Prkcz, Prkd3, Prodh, Prss22, Prtn3, Qsox1, Rab30, Rab3il1, Rabep2, Rabggta, Rad51b, Rap1gap, Rara, Rasa3, Rbm20, Rdh18-ps, Rdh9, Retsat, Rfx4, Rfxank, Rgl3, Rhobtb1, Ric8a, Rmrp, Rnase4, Rnf152, Rogdi, Rorc, Rpgrip1, Rtf2, Rtn4rl1, Rtp4, Rubie, Rusc2, Saa1, Saa2, Sardh, Sbno2, Scara5, Sdr9c7, Sds, Sdsl, Selenbp1, Sema5b, Serpina3n, Serpina7, Serping1, Sftpa1, Sgsm2, Sh2d4a, Slc12a5, Slc12a7, Slc12a9, Slc13a5, Slc16a11, Slc16a5, Slc18a2, Slc1a2, Slc25a10, Slc25a25, Slc27a1, Slc2a13, Slc2a5, Slc30a10, Slc38a3, Slc39a2, Slc41a2, Slc43a1, Slc44a3, Slco2b1 (PMID 28903501)
- Slx9, Smoc1, Socs3, Sorbs3, Spata2l, Spon2, St3gal4, St6galnac6, Stat3, Sun1, Sytl1, Tab2, Tacc2, Tbc1d10a, Tbc1d30, Tcea3, Tcp11l2, Tctn1, Tert, Thpo, Tifa, Tm4sf1, Tmc6, Tmie, Tnip2, Trafd1, Trpv1, Tsc1, Ttll13, Ttpa, Ube2ql1, Uck1, Ulk1, Unc93a, Vmn1r65, Vwce, Wdr81, Wipf3, Xlr3a, Xlr3b, Chchd2l2, Zc3h13, Zfp36l1, Zfp579, Zmat1, Zmym3, Zyx (PMID 28903501)
- A1bg, Aacs, Aasdh, Abcg8, Abhd17c, Acbd3, Actr3, Acvr2b, Adck5, Adnp, Ak4, Ankrd46, Anp32e, Ap4b1, Apol9b, Apon, Aqp8, Arhgef19, Arrdc3, Arsb, Atp8b1, Bbc3, Bco2, Bdh2, Bmf, Bzw1, C1galt1c1, Cdc14b, Cetn3, Chac1, Cisd1, Cish, Clec2d, Cxcl1, Dazap2, Dbp, Dclk3, Ddx21, Dld, Eci3, Ell3, Elovl6, Emp2, Enpp5, Extl1, Fchsd2, Fos, Fubp3, Gbp3, Gnpda1, Gpcpd1, Gpr146, Gsta2, Gtpbp4, Hmgn2, Ifi47, Igfbp5, Igtp, Il11ra1, Il18, Irf2, Irgm2, Itprid2, Klhl7, Krcc1, Lss, Maco1, Matr3, Mcc, Mcm10, Mid1ip1, Mknk2, Mrpl36, Msmo1, Nampt, Nat2, Nckap1, Nedd1, Nfe2, Nox4, Nrep, Nudt16l1, Nudt4, Nudt7, Olfml1, Otc, Per1, Per2, Pes1, Phactr4, Pls3, Ppargc1b, Ppm1k, Ppp1r3c, Prc1, Prrc2b, Psen2, Rabl3, Raet1b, Rbbp9, Rgs16, Rmdn2, Rnf186, Sdc2, Sel1l, Serpina4-ps1, Sgk2, Sh3bgrl, Slc19a2, Slc25a16, Slc40a1, Slc46a3, Slc66a2, Smpdl3a, Sntg2, Socs2, Spp1, Sptssa, Srsf7, Sspn, Stt3a, Sucnr1, Tbk1, Tef, Tek, Tfrc, Tgm1, Tmem184a, Tmx4, Tulp4, Ube2d3, Ubl3, Upp2, Usp2, Vcl, Vldlr, Vwa5a, Wfdc17, Xlr4a, Zc3h15, Zfp292, Zfp362, Zfp395, Zfp655, Zfyve26 (PMID 21354444)
- Acat3, Acot1, Acot2, Acsl5, Adipor2, Aox3, Arhgef9, Arl4a, Arl4d, Arsa, Bhmt, Caln1, Carmil1, Castor1, Ccl2, Cd59b, Cdk8, Cdnf, Ces4a, Ciita, Clec2h, Clmn, Crybg3, Cyp26b1, Cyp4a10, Cyp4a31, Dct, Ddah1, Dido1, Dmac2, Eeig1, Egfr, Erdr1x, Etnppl, F11, Fitm1, G0s2, Gamt, Gbp6, Gfus, Gja5, Glul, Got1, Gulo, Gys2, H2-Q1, Hes6, Hmgcs2, Hsd17b6, Hsd3b1, Hsd3b3, Hsd3b6, Hyal1, Hyi, Igfals, Irf5, Jchain, Kat2b, Keg1, Klf9, Klkb1, Krt23, Lad1, Loricrin, Mme, Mmp15, Myo1e, Neb, Nectin2, Nek5, Nlgn2, Noxo1, Npb, Ocrl, Odad3, Or13p10, Or4x6, Or51a43, Or56a4, Or6z1, Paqr7, Pcsk4, Pde4a, Pdk1, Pdxk, Pf4, Phlda1, Pim1, Pou6f1, Ppargc1a, Prag1, Ptprk, Rab24, Rab39a, Rd3, Rdh16, Rnd1, Ropn1l, Rtn4, Selp, Serpina9, Sirt6, Slc17a2, Slc25a22, Slc2a2, Srd5a1, Sst, St8sia3, Susd4, Syt3, Tenm4, Tle2, Tmem163, Tspan33, Uox, Vps41, Zc2hc1c, Zfp2, Zfp707, Zpr1 (PMID 22698814)
- Arfgap2, Arxes1, Bub3, Ccnf, Cdcp1, Cnrip1, Cyp2c38, D3Ertd108e, Dynlt2a1, Epc1, Frmd3, Hmx2, Mcat, Ncam2, Nek3, Nop2, Nudt1, Or11h4, Pbld2, Pdlim3, Ppp1r10, Ptpn3, Pus1, Rbm8a, Rpap2, Slc35a4, Smpdl3b, Syne1, Tada3, Tnnt1, Tns1, Tstd1, Utp4, Zbtb45, Zfp820 (PMID 25270620)
- Afp, Csad, Cyp4a32, Gzma, Hamp, Hamp2, Inhbe, Mup1, Mup10, Mup12, Mup13, Mup16, Mup19, Mup2, Mup7, Mup9, Prok1, Snord14e, Tff3, Tkfc (PMID 27413110)
- Foxa3, Hsd17b4, Junb, Lpin1, Lpin2, Mt2, Oplah, Pim3, Serpina3k, Slc22a7, Steap4, Tsc22d1 (PMID 19850644)
- Mir139, Mir154, Mir203, Mir214, Mir324, Mir34c, Mir362, Mir7116 (PMID 27080131)
- Acaa1a, Acox1, Decr1, Ech1, Eci2, Fabp1 (PMID 18281256)
- Abcc6, Nr1i3, Ugt1a6a (PMID 27818994)
- Acaca, Scd1, Srebf1 (PMID 24878338)
- Foxo1, G6pc1, Pck1 (PMID 24769335)
- Pon1, Pon2, Pon3 (PMID 22653878)
- Ugt2a3, Ugt3a1, Ugt3a2 (PMID 19144771)
- Aadac, Ces3a (PMID 22429928)
- Aldh4a1, Aldh7a1 (PMID 22496397)
- Apoa2, F12 (PMID 38810120)
- Cyp4a14, Ppara (PMID 17627975)
- Aldh6a1 (PMID 17998271)
- Cdkn1a (PMID 23684557)
- Cyp7a1 (PMID 15629111)
- Foxm1 (PMID 31170421)
- G6pc1 (PMID 38710495)
- Igf1 (PMID 30102401)
- Mir122 (PMID 26171734)
- Slco1a1 (PMID 15919853)

1,4-bis(2-(3,5-dichloropyridyloxy))benzene affects the expression of mRNA:
- Ang, Ankrd6, C3, Cadm1, Ccl9, Cela1, Cfb, Cfh, Cnmd, Col1a1, Creb3l3, Creg1, Ctsc, Ctse, Cxcl12, Cxcr3, Fn1, Fndc4, Hspa1a, Hspa1b, Igf1, Inhbe, Irf7, Itih2, Itih3, Krt71, Ly6e, Mpeg1, Mt3, Nfia, Nfix, Nrbp2, Pcsk5, Pdcd4, Pigr, Pou2f1, Prm1, Prss8, Psmb10, Rhox6, S100a8, Tlx2, Tmprss4, Tnfsf14, Tube1, Usp47, Vpreb3, Zfp128, Zfp36l1, Zfp608 (PMID 18281256)
- Dbp, Keg1, Per3 (PMID 28903501)
- Acta2, Cyp8b1 (PMID 21354444)

1,4-bis(2-(3,5-dichloropyridyloxy))benzene results in increased expression of protein:
- Actb, Bax, Csnk2a1, CYP2C8, Dpp3, Egr1, Gas2, Hspa1a, Idh2, Ihh, Mcm2, Rxra, Smad1 (PMID 32123963)
- Abcc2, Abcc3, Abcc4, Cyp2b10, Cyp3a11, Slco1a4, Sult2a1, Ugt1a1 (PMID 15986414)
- Ccne2, Ctnnb1, Dusp1, Jun, Pak2, Prkaca, Ptk2, Tcf4 (PMID 21705713)
- Ccna2, Ccnd1, Ccne1, E2f1 (PMID 12807759)
- Ccnb1, Foxm1, Rb1, Rbl1 (PMID 15382178)
- Cdk4, Gadd45b, Mdm2, Myc (PMID 23684557)
- Ccna1, Pcna, Yap1 (PMID 21391223)
- Cdkn1a, Cdkn1b (PMID 20637255)
- Abcc6 (PMID 27818994)
- Ces2c (PMID 26179144)
- Mki67 (PMID 29973476)

1,4-bis(2-(3,5-dichloropyridyloxy))benzene affects the expression of protein:
- Ahr, Araf, Asl, Cabp5, Cdkn2b, Csnk1a1, Cyp2e1, Dkk1, Dusp4, E2f4, Eif4e, Ezh2, Fdps, Fyn, Gab1, Gadd45b, Gapdh, Hdac3, Idh1, INSL4, Mapk8, Nfkbia, Pak4, Parp1, Pdgfrb, Pdpk1, Pik3r1, Ppp1cc, Prkg1, Ptpn11, Ptpn7, Rack1, Rad23b, Sds, Slc2a1, Smad3, Sod1, Spred2, Spry2, Spry3, Tcf4, Top1, Trp53, Wnt3a (PMID 32123963)
- Ccna1, Ccnd1, Pcna, Rbl1 (PMID 21354444)

1,4-bis(2-(3,5-dichloropyridyloxy))benzene results in decreased expression of protein:
- Axin2, Ccna2, Cdh1, Cdh2, Cdkn1a, Ctnnb1, Egfr, Gab1, Glul, Gsk3b, Map3k7, Mapk1, Mtor, Plcg1, Epha4, Stat3 (PMID 21705713)
- Adam12, Cebpa, Ets1, Gls2, Hal, Hdac1, Kras, Numb, Ptgs1, Rbpj, Rela, Rps6kb1, Serpine1, Stat1 (PMID 32123963)
- Foxo1, G6pc1, Pck1, Ppargc1a (PMID 24769335)
- Trp53 (PMID 23684557)

1,4-bis(2-(3,5-dichloropyridyloxy))benzene results in decreased expression of protein modified form:
- Ctnnb1, Egfr, Jak1, Jak2, Map2k4, Met, Mtor, Pdpk1, Plcg1, Ptk2, Raf1, Stat3 (PMID 21705713)

1,4-bis(2-(3,5-dichloropyridyloxy))benzene results in increased expression of protein modified form:
- Creb1, Ctnnb1, Map2k2, Mki67, Pten, Epha4, Smad2, Trp53 (PMID 21705713)

1,4-bis(2-(3,5-dichloropyridyloxy))benzene affects the phosphorylation of protein:
- Eif2s1, Ksr1, Ppargc1a, Rps6ka2, Tbk1 (PMID 32123963)

1,4-bis(2-(3,5-dichloropyridyloxy))benzene results in increased phosphorylation of protein:
- Rb1, Rbl1 (PMID 12807759)
- Akt1 (PMID 23684557)
- Ppp2ca (PMID 32123963)

1,4-bis(2-(3,5-dichloropyridyloxy))benzene results in increased activity of protein:
- Cdk4 (PMID 20637255)
- Nfe2l2 (PMID 30203046)
- Nr1i2 (PMID 23850985)
- Nr1i3 (PMID 11075820)

1,4-bis(2-(3,5-dichloropyridyloxy))benzene affects the localization of protein:
- Cyp2b10 (PMID 24769335)
- Mlxipl (PMID 27180240)
- Nr1i3 (PMID 17483497)

1,4-bis(2-(3,5-dichloropyridyloxy))benzene results in decreased phosphorylation of protein:
- Lck, Nfkb2, Vasp (PMID 32123963)

1,4-bis(2-(3,5-dichloropyridyloxy))benzene affects the activity of protein:
- Nfe2l2, Stat5b (PMID 30114225)

1,4-bis(2-(3,5-dichloropyridyloxy))benzene results in decreased acetylation of protein:
- H3c1 (PMID 32123963)

1,4-bis(2-(3,5-dichloropyridyloxy))benzene results in increased localization of protein:
- Med1 (PMID 16109766)

1,4-bis(2-(3,5-dichloropyridyloxy))benzene affects the localization of mRNA:
- Nr1i3 (PMID 11075820)

1,4-bis(2-(3,5-dichloropyridyloxy))benzene binds to protein:
- Nr1i3 (PMID 21778469)

1,4-bis(2-(3,5-dichloropyridyloxy))benzene results in increased activity of protein alternative form:
- Nr1i3 (PMID 21778469)

Interactions in context:
- NR1I3 protein affects the reaction [1,4-bis(2-(3,5-dichloropyridyloxy))benzene results in decreased expression of AADAC mRNA] (PMID 22429928)
- ABCB6 gene mutant form inhibits the reaction [1,4-bis(2-(3,5-dichloropyridyloxy))benzene results in increased expression of CYP2B10 mRNA] (PMID 25623066)
- [1,4-bis(2-(3,5-dichloropyridyloxy))benzene results in increased activity of NR1I3 protein] which results in increased expression of ABCC10 mRNA (PMID 15833929)
- [1,4-bis(2-(3,5-dichloropyridyloxy))benzene results in increased activity of NR1I3 protein] which results in increased expression of ABCC2 mRNA (PMID 15833929, 22496397)
- NR1I3 protein affects the reaction [1,4-bis(2-(3,5-dichloropyridyloxy))benzene results in increased expression of ABCC2 mRNA] (PMID 22496397)
- NR1I3 protein promotes the reaction [1,4-bis(2-(3,5-dichloropyridyloxy))benzene results in increased expression of ABCC2 mRNA] (PMID 22698814)
- Tetrachlorodibenzodioxin promotes the reaction [1,4-bis(2-(3,5-dichloropyridyloxy))benzene results in increased expression of ABCC2 mRNA] (PMID 17627975)
- [1,4-bis(2-(3,5-dichloropyridyloxy))benzene co-treated with Tetrachlorodibenzodioxin] results in increased expression of ABCC3 mRNA (PMID 17627975)
- [1,4-bis(2-(3,5-dichloropyridyloxy))benzene results in increased activity of NR1I3 protein] which results in increased expression of ABCC3 mRNA (PMID 15833929, 22496397)
- [Lithocholic Acid co-treated with 1,4-bis(2-(3,5-dichloropyridyloxy))benzene] results in increased expression of ABCC3 mRNA (PMID 18032408)
- NR1I3 protein affects the reaction [1,4-bis(2-(3,5-dichloropyridyloxy))benzene results in increased expression of ABCC3 mRNA] (PMID 22496397)
- NR1I3 protein promotes the reaction [1,4-bis(2-(3,5-dichloropyridyloxy))benzene results in increased expression of ABCC3 mRNA] (PMID 19850644, 22698814)
- [1,4-bis(2-(3,5-dichloropyridyloxy))benzene co-treated with Tetrachlorodibenzodioxin] results in increased expression of ABCC4 mRNA (PMID 17627975)
- 1,4-bis(2-(3,5-dichloropyridyloxy))benzene promotes the reaction [Lithocholic Acid results in increased expression of ABCC4 mRNA] (PMID 18032408)
- [1,4-bis(2-(3,5-dichloropyridyloxy))benzene results in increased activity of NR1I3 protein] which results in increased expression of ABCC4 mRNA (PMID 15833929, 22496397)
- [Lithocholic Acid co-treated with 1,4-bis(2-(3,5-dichloropyridyloxy))benzene] results in increased expression of ABCC4 protein (PMID 18032408)
- NR1I3 protein affects the reaction [1,4-bis(2-(3,5-dichloropyridyloxy))benzene results in increased expression of ABCC4 mRNA] (PMID 22496397)
- [1,4-bis(2-(3,5-dichloropyridyloxy))benzene results in increased activity of NR1I3 protein] which results in increased expression of ABCC6 mRNA (PMID 15833929)
- NR1I3 protein promotes the reaction [1,4-bis(2-(3,5-dichloropyridyloxy))benzene results in decreased expression of ACAA1 mRNA] (PMID 18281256)
- NR1I3 protein promotes the reaction [1,4-bis(2-(3,5-dichloropyridyloxy))benzene results in decreased expression of ACOX1 mRNA] (PMID 18281256, 22698814)
- NR1I3 protein promotes the reaction [1,4-bis(2-(3,5-dichloropyridyloxy))benzene results in decreased expression of ACSL5 mRNA] (PMID 22698814)
- [1,4-bis(2-(3,5-dichloropyridyloxy))benzene co-treated with Diethylnitrosamine] results in increased expression of AFP mRNA (PMID 21391223)
- 1,4-bis(2-(3,5-dichloropyridyloxy))benzene inhibits the reaction [Tetrachlorodibenzodioxin results in decreased expression of AHR protein] (PMID 20637255)
- 1,4-bis(2-(3,5-dichloropyridyloxy))benzene promotes the reaction [AHR protein binds to CDK4 protein] (PMID 20637255)
- AHR gene mutant form inhibits the reaction [1,4-bis(2-(3,5-dichloropyridyloxy))benzene results in increased expression of CYP1A1 mRNA] (PMID 20637255)
- NR1I3 protein promotes the reaction [1,4-bis(2-(3,5-dichloropyridyloxy))benzene results in increased expression of AKR1D1 mRNA] (PMID 22698814)
- 1,4-bis(2-(3,5-dichloropyridyloxy))benzene results in decreased expression of and results in increased phosphorylation of AKT1 protein (PMID 32123963)
- [1,4-bis(2-(3,5-dichloropyridyloxy))benzene results in increased activity of NR1I3 protein] which results in increased expression of ALDH1A1 mRNA (PMID 22496397)
- NR1I3 protein affects the reaction [1,4-bis(2-(3,5-dichloropyridyloxy))benzene results in increased expression of ALDH1A1 mRNA] (PMID 22496397)
- [1,4-bis(2-(3,5-dichloropyridyloxy))benzene results in increased activity of NR1I3 protein] which results in increased expression of ALDH1A7 mRNA (PMID 22496397)
- NR1I3 protein affects the reaction [1,4-bis(2-(3,5-dichloropyridyloxy))benzene results in increased expression of ALDH1A7 mRNA] (PMID 22496397)
